Text mining of the figure suggests these Homo sapiens genes: POR, TP53, PIK3CA, MYC, BID, BIK, BAX, BCL2L1

Caption: The regulatory network of the BCL2 family in gynaecologic and breast cancer. A‐E, The regulatory network of the BCL2 family members with 30% alteration frequency. The networks from cBioportal analysis show alteration frequency, mRNA expression, copy number and mutation coding by various colours in different circular areas across gynaecologic cancers. F‐H, The co‐mutation/amplification signatures for TP53, PIK3CA and BCL2L1, for which gene mutation or amplification/upregulation was found more frequently. I, The BCL2 family‐mediated mitochondrial apoptosis pathway in gynaecologic and breast cancer. In the death signal pathway, upstream signalling unleashes initiator proteins, including sensitizers (BIK, PMAIP1, etc) and activators (BID, etc). Subsequently, these proteins are bound and immediately sequestered by guardian proteins (including BCL2L1). Because the transcriptional expression of the BCL2L1 gene tends to have more amplification events and chromatin accessibility, BCL2L1 protein never reaches a state of saturation. Guardian proteins prevent effector proteins from oligomerizing and causing mitochondrial outer membrane permeabilization (MOMP), which prevents cytochrome c release from the mitochondria. Without cytochrome c, APAF1 cannot dimerize with procaspase‐9 to form the apoptosome. Thus, guardian proteins mediate the immortalization of cells
Paper: B‐cell lymphoma 2 family genes show a molecular pattern of spatiotemporal heterogeneity in gynaecologic and breast cancer. Jiajian Wang, et al. Cell Prolif. 2020 Jun;53(6):e12826. PMC7309952, F6
Pathway figure: Regulatory network of the BCL2 family in gynaecologic and breast cancer
